MNXR110772: linoleoyl-CoA,hydrogen-donor:oxygen oxidoreductase

Reaction: Reduced acceptor (MNXM1102419) + (9Z,12Z)-octadecadienoate (MNXM1108069) + O2 (MNXM735438) = (6Z,9Z,12Z)-octadecatrienoate (MNXM3995) + Acceptor (MNXM8975) + 2 H2O (WATER)
Not balanced or not checked.
Compounds:
- Reduced acceptor (MNXM1102419; keggC:C00030)
- (9Z,12Z)-octadecadienoate (MNXM1108069; chebi:30245), C18H31O2, charge -1, SMILES CCCCC/C=C\C/C=C\CCCCCCCC(=O)[O-]
- O2 (MNXM735438; chebi:15379), O2, charge 0, SMILES O=O
- (6Z,9Z,12Z)-octadecatrienoate (MNXM3995; chebi:32391), C18H29O2, charge -1, SMILES CCCCC/C=C\C/C=C\C/C=C\CCCCC(=O)[O-]
- Acceptor (MNXM8975; keggC:C00028)
- H2O (WATER; mnx:WATER), H2O, charge 0, SMILES [H]O[H]
EC numbers: 1.14.19.3 (acyl-CoA 6-desaturase)

The same reaction in each source database:
- KEGG R07063 (linoleoyl-CoA,hydrogen-donor:oxygen oxidoreductase): Linoleate + Reduced acceptor + Oxygen <=> (6Z,9Z,12Z)-Octadecatrienoic acid + Acceptor + 2 H2O
